MNXR155534: Diacylglycerol acylhydrolase (18:1(9Z)/22:6(4Z,7Z,10Z,13Z,16Z,19Z))

Reaction: 1,2-Diacyl-sn-glycerol(18:1(9Z)/22:6(4Z,7Z,10Z,13Z,16Z,19Z)) (MNXM1091550) + H2O (WATER) = 1-monoacylglycerol (18:1(9Z)) (MNXM147360) + (4Z,7Z,10Z,13Z,16Z,19Z)-docosahexaenoate (MNXM7161)
Not balanced or not checked.
Compounds:
- 1,2-Diacyl-sn-glycerol(18:1(9Z)/22:6(4Z,7Z,10Z,13Z,16Z,19Z)) (MNXM1091550; biggM:12dgr1819Z226n3)
- H2O (WATER; mnx:WATER), H2O, charge 0, SMILES [H]O[H]
- 1-monoacylglycerol (18:1(9Z)) (MNXM147360; biggM:mag1819Z)
- (4Z,7Z,10Z,13Z,16Z,19Z)-docosahexaenoate (MNXM7161; chebi:77016), C22H31O2, charge -1, SMILES CC/C=C\C/C=C\C/C=C\C/C=C\C/C=C\C/C=C\CCC(=O)[O-]

The same reaction in each source database:
- BiGG DAGAH_OLE_DHA_c (Diacylglycerol acylhydrolase (18:1(9Z)/22:6(4Z,7Z,10Z,13Z,16Z,19Z))): H+ + Cervonic acid, C22:6 n-3 + 1-monoacylglycerol (18:1(9Z)) = H2O H2O + 1,2-Diacyl-sn-glycerol(18:1(9Z)/22:6(4Z,7Z,10Z,13Z,16Z,19Z))
